An enzyme class
Reactions measured:
- H+ + NADPH + O2 + Cholesterol <-> H2O + NADP+ + 7alpha-Hydroxycholesterol

EC 1.14.14.23, cholesterol 7alpha-monooxygenase (SABIO-RK enzyme)
Other names: cholesterol,NADPH:oxygen oxidoreductase (7alpha-hydroxylating); cholesterol 7alpha-hydroxylase; CYP7A1
Class: Oxidoreductases > Acting on paired donors with incorporation of molecular oxygen > With reduced flavin or flavoprotein as one donor, and incorporation of one atom of oxygen